Aacs: innate immunity interactions
Curated in InnateDB. Organism: Mus musculus.

Foxa1 physically associates with Aacs promoter (physical association; Aacs DNA). chromatin immunoprecipitation assay, hepatoma cell line, PMID 14521963